QPCTL (glutaminyl-peptide cyclotransferase-like)
Signalling relations curated in SPIKE. Organism: Homo sapiens.

Interacts with: PRKAB1 (Y2H) [PMID 17145710]; GSK3B (Y2H) [PMID 17145710]; CDKN2C (IP) [PMID 17353931]; POLR1E (Y2H) [PMID 17145710, 17353931]